FBXO42-mediated degradation of PPP4C via CUL1 (Human)
GO-CAM causal activity model. Organism: Homo sapiens.
Gene products: CUL1, FBXO42, PPP4C, RBX1

Activities:
1. ubiquitin ligase complex scaffold activity, enabled by CUL1 [direct assay: PMID 10644755]
   input: FBXO42 [PMID 19509332]
   occurs in: nucleus [PMID 15145941]
   part of: SCF-dependent proteasomal ubiquitin-dependent protein catabolic process [PMID 22017876]
   directly positively regulates (+) step 2 (FBXO42 ubiquitin-like ligase-substrate adaptor activity) [direct assay: PMID 10644755]

2. ubiquitin-like ligase-substrate adaptor activity, enabled by FBXO42 [direct assay: PMID 36129980]
   input: PPP4C [PMID 41484364]
   occurs in: nucleus [PMID 39134694]
   part of: SCF-dependent proteasomal ubiquitin-dependent protein catabolic process [PMID 36129980]
   provides input for step 3 (RBX1 ubiquitin protein ligase activity) [direct assay: PMID 36129980]

3. ubiquitin protein ligase activity, enabled by RBX1 [direct assay: PMID 11027288]
   input: PPP4C [PMID 41484364]
   occurs in: nucleus [PMID 11027288]
   part of: SCF-dependent proteasomal ubiquitin-dependent protein catabolic process [PMID 10230407]
   directly negatively regulates (-) step 4 (PPP4C protein serine/threonine phosphatase activity) [direct assay: PMID 11027288]

4. protein serine/threonine phosphatase activity, enabled by PPP4C [direct assay: PMID 20154705]
   occurs in: chromatin [PMID 18614045]
   part of: regulation of double-strand break repair via homologous recombination [PMID 20154705]